Reaction: CO2 + violacein + H2O = H(+) + O2 + violaceinate
Mass and charge balanced.

The same reaction in each source database:
- KEGG: Violaceinic acid + Oxygen <=> Violacein + CO2 + H2O
- MetaCyc: violaceinate + dioxygen + H+ => violacein + CO2 + H2O
- Rhea: violaceinate + O2 + H(+) = violacein + CO2 + H2O
- ModelSEED: O2 + H+ + violaceinate = H2O + CO2 + 2-indolinone, 3-(2-(5-hydroxyindol-3-yl)-5-oxo-2-pyrrolin-4-ylidene)-

Names: RXN-13343.c; violacein synthase
EC numbers: 1.14.13.224 (violacein synthase)
Source identifiers: KEGG R11136, MetaCyc RXN-13343, Rhea 49732, ModelSEED rxn23604
MetaNetX MNXR114436
